A compound

Properties
- Formula: C13H24NO11P
- Exact mass: 401.1087
- Mol weight: 401.30

Reactions
- NDP-1-epi-valienol + 2-Amino-1,5-anhydro-2-deoxyglucitol <=> this compound + NDP (R11250, EC 2.5.1.135)
- this compound + H2O <=> Salbostatin + Orthophosphate (R11251, EC 3.1.3.-)

Pathways
- Acarbose and validamycin biosynthesis (map00525)
- Biosynthesis of secondary metabolites (map01110)

The compound described above: Salbostatin 6'-phosphate
KEGG compound C21211

Cross-references
- PubChem: 315431326
- ChEBI: 190271
